fatty acid desaturase 6
KEGG ortholog K12419
Symbol: FADS6
EC: 1.14.19.-

[Functional classification]
- KEGG Orthology (KO) > Brite Hierarchies > Protein families: metabolism > Lipid biosynthesis proteins
- Lipid biosynthesis proteins > Desaturase > Other

[Genes in model organisms]
- Homo sapiens (human): FADS6
- Mus musculus (house mouse): Fads6
- Rattus norvegicus (rat): Fads6
- Danio rerio (zebrafish): fads6
